A drug group

## Class
  Antineoplastic
  DG01677  Alkylating agent
  DG01678  Nitrogen mustard analog
  DG01720  Isophosphoramide mustard analog

This drug group is Palifosfamide.
KEGG drug group DG01514

## Members
  D09364  Palifosfamide (USAN/INN)
  D10373  Palifosfamide tromethamine (USAN)
